Toluene-4-sulfonate + Oxygen + NADH + H+ <=> 4-Sulfobenzyl alcohol + NAD+ + H2O
KEGG reaction R05281

Equation
Toluene-4-sulfonate + Oxygen + NADH + H+ <=> 4-Sulfobenzyl alcohol + NAD+ + H2O

Compounds
* H2O (C00001, H2O)
* NAD+ (C00003, C21H28N7O14P2)
* NADH (C00004, C21H29N7O14P2)
* Oxygen (C00007, O2)
* H+ (C00080, H)
* Toluene-4-sulfonate (C06677, C7H8O3S)
* 4-Sulfobenzyl alcohol (C06678, C7H8O4S)

Substrate-product pairs
* NAD+ / NADH (RC00001)
* Toluene-4-sulfonate / 4-Sulfobenzyl alcohol (RC00269)

Pathways
* Toluene degradation (map00623)
* Microbial metabolism in diverse environments (map01120)
* Degradation of aromatic compounds (map01220)

Enzymes
* (EC 1.14.13.-)

Orthologs
* p-toluenesulfonate methyl-monooxygenase oxygenase component TsaM (tsaM, K15768)
* p-toluenesulfonate methyl-monooxygenase reductase component TsaB (tsaB, K15769)

Cross-references
* RHEA: 51027
